gpr132a (ZFIN:ZDB-GENE-131127-108)
Organism: Danio rerio
Type: Gene Ontology causal activity model

Annotated activities:
- gpr132a acts causally upstream of or within response to acidic pH [PMID 26614909]